KEGG_BIOSYNTHESIS_OF_ALKALOIDS_DERIVED_FROM_HISTIDINE_AND_PURINE
Arabidopsis thaliana, PlantGSEA

Biosynthesis of alkaloids derived from histidine and purine

NA

Authors: Liming Lai and Xijin Ge
Collection: KEGG

Genes (164):
ACO3, IDH-III, NADP-ME4, PMDH2, NADP-ME3, GAPCP-1, PGK1, ACLA-3, BCAT-2, CSY1, AT1G16350, AT4G14930, AT3G55810, SDH1-1, c-NAD-MDH2, LOS2, ACLB-1, SDH2-1, NADP-ME2, AT3G55650, HKL3, AT3G25960, ICDH, HDH, c-NAD-MDH1,
AT1G72880, PKP-BETA1, AT3G49160, AT5G14590, ADSS, BCAT7, MAM1, PGK, ENO1, AT2G35040, ACLA-1, ATP-PRT2, IMD2, FBA8, RPI2, SDH1-2, AT1G54220, PFK3, AT3G02360, AT2G20420, BCAT4, CSY3, SDH2-2, EMB3003, PDE345,
CSY5, FBA6, AT2G44530, MAML-4, AT5G23250, GAPCP-2, FBA1, IIL1, AT1G50110, HXK1, ATCS, AT3G04050, G6PD5, ATBCAT-5, ACO1, PDH-E1 ALPHA, HXK3, ACLB-2, GAPC1, GAPC2, NAD-ME2, mMDH1, ACO2, PGL5, FBA5,
GAPA-2, AT3G58610, PGL2, IDH-V, GAPB, AT5G08570, AT5G63680, IDH2, AT5G65750, PGL4, ADCL, AT1G36280, IMD3, AT-HF, HISN6B, AT5G58330, iPGAM2, iPGAM1, AT3G55410, AT2G35390, AT3G50520, cICDH, EMB3119, G6PD3, PKp3,
IMS2, mMDH2, AT4G18440, AT3G23940, AT2G34590, HISN5B, PFK7, G6PD1, GAPA, IAR4, AT2G43090, AT5G55070, IDH-IV, PRS2, PGL1, EMB2024, G6PD4, RSW10, MDH, mtLPD2, PFK6, AT5G41670, FBA2, PFK1, G6PD6,
CSY2, NADP-ME1, AT5G44520, AT1G63660, MAB1, PFK5, PFK4, FBA4, AT5G42740, PMDH1, EMB1075, AT4G26390, mtLPD1, AT5G08300, G6PD2, IDH-VI, HXK2, PDH-E1 BETA, BCAT3, PGI1, AT4G16155, AT5G56350, AT1G79470, LPD1, AT4G26910,
CSR1, ACLA-2, AT1G64190, AT3G52990, LTA3, E1 ALPHA, IDH1, FBA7, AT1G56190, c-NAD-MDH3, IMS1, AT3G13930, SDH2-3, APG10
